Influenza virus RNA-directed RNA polymerase catalytic subunit
KEGG ortholog K19389
Symbol: PB1
EC: 2.7.7.48

[Pathways]
Viral genome structure (map03230)
Viral replication (map03240)
Virion - Influenza virus (map03261)
Influenza A (map05164)

[Functional classification]
KEGG Orthology (KO) > Brite Hierarchies > Viral protein families > Viral proteins
Enzymes > 2. Transferases > 2.7  Transferring phosphorus-containing groups > 2.7.7  Nucleotidyltransferases > 2.7.7.48  RNA-directed RNA polymerase
Viral proteins > -ssRNA viruses > Influenza virus

[Cross-references]
GO: 0003968

[References]
Fodor E. The RNA polymerase of influenza a virus: mechanisms of viral transcription and replication. Acta Virol 57:113-22 (2013) doi:10.4149/av_2013_02_113
